allantoin degradation to glyoxylate III

Organisms with evidence: Bacillus fastidiosus, Escherichia coli K-12 substr. MG1655, Glycine max, Phaseolus vulgaris
Source: MetaCyc
The source copy stores no step order; order and directions below are inferred from shared metabolites.

Identifier: PWY-5705
Pathway class: Allantoin Degradation
Sub-pathways: allantoin degradation to ureidoglycolate II (ammonia producing)
Linked pathways: glyoxylate -> glycolate and glyoxylate degradation I
Expected taxonomic range: Viridiplantae; Bacteria
References: PMID 1245468, 10601204, 17594111, 20038185, 15020640, 786256, 7503567

Summary:
General Background

Allantoin is a common product of purine degradation. Allantoin is rich in nitrogen, and many organisms are able to degrade and recycle it. Some bacteria, including Bacillus fastidiosus, Delftia acidovorans and Ralstonia eutropha JMP134, do so under aerobic conditions, while others such as Escherichia coli K-12, Streptococcus allantoicus and Providencia rettgeri do so only anaerobically.

Allantoin degradation is not limited to bacteria. Ureide-transporting plants convert fixed nitrogen in their roots to allantoin and allantoate, which are then transported to upper parts of the plant, where they are degraded to release the nitrogen. In addition, some fungi and animals also degrade allantoin.

The first step of the pathway, catalyzed by allantoinase, comprises the hydrolysis of the internal amide bond of (S)-(+)-allantoin, forming allantoate [PMID 786256]. This enzyme turned out to be common to all organisms that can degrade allantoin, and is the first step in all allantoin degradation pathways.

Allantoate is converted to S-ureidoglycolate via one of two routes. In the first route the nitrogen is liberated in a single step in the form of urea (EC 3.5.3.4), while in the other route it is liberated in the form of ammonia in two steps, via the intermediate a (-)-ureidoglycine (starting with EC 3.5.3.9).

The next step in the pathway is the conversion of S-ureidoglycolate to glyoxylate. Similarly, this conversion can proceed with the liberation of either urea (EC 4.3.2.3) or ammonia (EC 3.5.3.19).

Several combinations of these routes have been documented. Some organisms possess pathways that produce solely urea (see allantoin degradation to glyoxylate I), some produce only ammonia (see allantoin degradation to glyoxylate II), and some produce both (see allantoin degradation to glyoxylate III). In addition, some anaerobic organisms can degrade allantoin to oxalurate instead of glyoxylate (see allantoin degradation IV (anaerobic)).

About This Pathway

In this hybrid pathway allantoate amidohydrolase monomer and ureidoglycine aminohydrolase catalyze the first two steps, producing S-ureidoglycolate and ammonia, while ureidoglycolate lyase gives rise to glyoxylate and urea. This pathway has been clearly documented in enterobacteria, including Escherichia coli K-12 [PMID 10601204, 20038185], and some other bacteria, such as Bacillus fastidiosus [PMID 7503567]. There has been an ongoing debate regarding which pathway(s) operate in plants, but some research suggests that the hybrid pathway may exist in Glycine max and Phaseolus vulgaris [PMID 15020640, 17594111].

Reactions in order:
1. (S)-(+)-allantoin + H2O => H+ + allantoate (EC 3.5.2.5; ALLANTOINASE-RXN)
   enzyme: allantoinase, gene not recorded
   enzyme: allantoinase [Escherichia coli], encoded by allB (b0512); cofactors: Zn2+, Co2+; inhibited by L-dithiothreitol (competitive), Cu2+; located in cytosol
   enzyme: allantoinase [Saccharomyces cerevisiae], encoded by DAL1 (YIR027C)
   enzyme: allantoinase [Robinia pseudoacacia], encoded by RpALN
   enzyme: allantoinase [Arabidopsis thaliana], encoded by ALN; located in peroxisome
2. 2 H+ + allantoate + H2O => (S)-ureidoglycine + ammonium + CO2 (EC 3.5.3.9; ALLANTOATE-DEIMINASE-RXN)
   enzyme: allantoate amidohydrolase, gene not recorded; cofactors: Mn2+; activated by phenylhydrazine (allosteric); inhibited by EDTA
   enzyme: allantoate amidohydrolase, gene not recorded; cofactors: Mn2+
   enzyme: allantoate amidohydrolase [Arabidopsis thaliana], encoded by AAH (At4g20070); cofactors: Mn2+
   enzyme: allantoate amidohydrolase [Escherichia coli], encoded by allC (b0516); cofactors: Mn2+; located in cytosol
   enzyme: allantoate amidohydrolase, gene not recorded (protein allantoate amidohydrolase subunit); cofactors: Mn2+; inhibited by diethylpyrocarbonate, boric acid, urea
3. (S)-ureidoglycine + H2O => (S)-ureidoglycolate + ammonium (EC 3.5.3.26; URUR-RXN)
   enzyme: (S)-ureidoglycine aminohydrolase [Escherichia coli], encoded by allE (b0515); cofactors: Mn2+; located in cytosol
   enzyme: ureidoglycine aminohydrolase [Arabidopsis thaliana], encoded by UGLYAH (At4g17050); cofactors: Mn2+; located in endoplasmic reticulum
4. (S)-ureidoglycolate => urea + glyoxylate (EC 4.3.2.3; UREIDOGLYCOLATE-LYASE-RXN)
   enzyme: ureidoglycolate urea-lyase [Saccharomyces cerevisiae], encoded by DAL3 (YIR032C); located in membrane
   enzyme: ureidoglycolate lyase, gene not recorded (protein ureidoglycolate urea-lyase subunit); cofactors: Mn2+; activated by L-asparagine (allosteric)
   enzyme: ureidoglycolate urea-lyase, gene not recorded; cofactors: Mn2+
   enzyme: ureidoglycolate lyase [Escherichia coli], encoded by allA (b0505); cofactors: Ni2+; located in cytosol

Genes (10): allB, DAL1, RpALN, ALN, AAH, allC, allE, UGLYAH, DAL3, allA
